erionite
Mus musculus, Comparative Toxicogenomics Database, MeSH C083174

Erionite results in decreased expression of mRNA:
- Alb, Arhgap10, Arl1, Bcl2l1, Capns1, Carmil1, Cdk16, Cul2, Cyp2b10, Cyp2e1, Dusp1, Ebp, Fam107a, Fmo2, Glul, H2bc1, H4c17, Herpud1, Hlf, Klhl2, Lpin1, Map3k9, Ms4a4d, Myrip, Per2, Per3, Pex1, Pou2af1, Ppp1r16b, Scara5, Sin3b, Slc38a10, Slc6a2, Spp1, Tcf3, Tef, Tmem116, Tns2, Trmt2a, Tsc22d3, Vmn2r15, Zfp945 (PMID 29279043)

Erionite results in increased expression of mRNA:
- Acsm5, Aldh1a3, Bmal1, Camkv, Clca1, Cuta, Defb48, Fgf2, Gabarap, Iffo2, Miat, Mis18bp1, Mmp12, Nt5c3b, Pdk1, Ppp1r3g, Prpf40b, Retnla, Rpgr, Scgb3a1, Snhg1, Snora69, Sypl2, Zfp799 (PMID 29279043)

Erionite results in increased expression of protein:
- Ccl3, Ccl5, Csf3, Cxcl1, Il12b, Il4, Il5 (PMID 29279043)

Effects on cell and tissue processes:
- erionite results in increased lactate dehydrogenase activity, in Lung (PMID 29279043)
